Organism: Homo sapiens
Category: Metabolic

Description
Metabolites of Avatrombopag are predicted with biotransformer.

Proteins
Cytochrome P450 3A4 (CYP3A4, P08684)

Compounds and other labels in the diagram
Liver

References
PMID 35536252, PMID 11181494, PMID 3460094, PMID 3267210

Pathway: Avatrombopag Predicted Metabolism Pathway (SMP0174567, PW176242)